Pathway figure: SARS-CoV-2: Emerging Role in the Pathogenesis of Various Thyroid Diseases
Paper: SARS-CoV-2: Emerging Role in the Pathogenesis of Various Thyroid Diseases. Avaniyapuram Kannan Murugan, et al. J Inflamm Res. 2021;14:6191-6221. PMC8628126, F2
Text mining of the figure suggests these Homo sapiens genes: STAT1, CREB1, MAP6, MAP2K3, MAP4, ATF1, NELFE, IL2, IL6, HSPB1, RHOA, CDC42, RHO, ROCK1, ROCK2, PAK1, STMN1, PAK2, VIM, CSNK2B, CTNNA1, HDAC2, HMGA1, HMGN1

Caption: SARS-CoV-2-induced signaling pathways. Diagram of the SARS-CoV-2-mediated p38/MAPK, Rho/Rock, and casein kinase II signaling pathways involved mainly in the viral replication. The p38/MAPK pathway executes a vital role in cell proliferation while the Rho/Rock, and casein kinase II signaling pathways are implicated in the cytoskeleton reorganization of normal cells. The Rho/Rock signaling is reduced upon infection.
